Pathway figure: Thymidine metabolism in the cytosol and mitochondrial matrix
Paper: Heart Mitochondrial TTP Synthesis and the Compartmentalization of TMP. Vasudeva G. Kamath, et al. J Biol Chem. 2015 Jan 23;290(4):2034-2041. PMC4303658, FIGURE 1
Automatic matches of the figure's words to Homo sapiens gene names (unchecked): TK2, TYMS, CDA, DHFR, DCK

Caption: Model of thymidine metabolism in the cytosol and mitochondrial matrix. Blue pathways represent potential contributions to TMP synthesis from non-thymidine precursors. Black pathways represent potential contributions to TTP synthesis from thymidine. The green pathway represents thymidine breakdown. The thymidylate synthase pathway is generally known to be cytosolic. However, recent evidence has suggested its presence in liver mitochondria. Previous work from our laboratory has been unable to detect either a cytosolic or mitochondrial thymidylate synthase pathway in the perfused heart or in isolated heart mitochondria. TP, thymidine phosphorylase; dUTPase, deoxyuridine pyrophosphorylase; CDA, cytidine deaminase; cdN, cytosolic deoxynucleotidase; mdN, mitochondrial deoxynucleotidase; DHFR, dihydrofolate reductase; TYMS, thymidylate synthase; dCK, deoxycytidine kinase; TMPK, cytosolic thymidine monophosphate kinase; ENT1/2, equilibrative nucleoside transporter 1/2; methylene-THF, methylene-tetrahydrofolate; DHF, dihydrofolate.
